Curated chemical-gene interactions, Comparative Toxicogenomics Database (part 29 of 72)
Organism: Homo sapiens

- the compound analog results in decreased secretion of and results in decreased expression of IL4 protein (PMID 19159656)
- [the compound co-treated with Amb a I protein, Ambrosia artemisiifolia] results in increased expression of IL4 mRNA (PMID 9036991)
- [the compound co-treated with IL4 protein] results in increased expression of TGM2 mRNA (PMID 27224998)
- the compound inhibits the reaction [Poly I-C results in increased secretion of IL4 protein] (PMID 23618096)
- 2-methyl-2H-pyrazole-3-carboxylic acid (2-methyl-4-o-tolylazophenyl)amide inhibits the reaction [the compound results in increased expression of IL4R mRNA] (PMID 29753051)
- Acetylcysteine inhibits the reaction [the compound results in increased expression of IL4R mRNA] (PMID 29753051)
- [the compound co-treated with Amb a I protein, Ambrosia artemisiifolia] results in increased expression of IL5 mRNA (PMID 9036991)
- ruxolitinib inhibits the reaction [the compound results in increased secretion of IL5 protein] (PMID 32725971)
- [Vehicle Emissions results in increased abundance of the compound] which results in decreased secretion of IL5 protein (PMID 26588473)
- 2-(4-morpholinyl)-8-phenyl-4H-1-benzopyran-4-one inhibits the reaction [the compound results in increased secretion of IL6 protein] (PMID 27295300)
- 2-methyl-2H-pyrazole-3-carboxylic acid (2-methyl-4-o-tolylazophenyl)amide inhibits the reaction [the compound results in increased expression of IL6 mRNA] (PMID 29753051)
- 3-(4-methylphenylsulfonyl)-2-propenenitrile inhibits the reaction [the compound results in increased expression of IL6 mRNA] (PMID 29979839)
- 3-(4-methylphenylsulfonyl)-2-propenenitrile inhibits the reaction [the compound results in increased secretion of IL6 protein] (PMID 27295300)
- 3-methyladenine inhibits the reaction [the compound results in increased expression of IL6 mRNA] (PMID 28867211)
- 3-methyladenine inhibits the reaction [the compound results in increased expression of IL6 protein] (PMID 28867211)
- 3-methyladenine inhibits the reaction [the compound results in increased secretion of IL6 protein] (PMID 29781141)
- 4-(4-fluorophenyl)-2-(4-hydroxyphenyl)-5-(4-pyridyl)imidazole inhibits the reaction [the compound results in increased expression of IL6 mRNA] (PMID 21162728)
- Acetylcysteine inhibits the reaction [the compound results in increased expression of IL6 mRNA] (PMID 20801209, 26160521, 29753051)
- Acetylcysteine inhibits the reaction [the compound results in increased expression of IL6 protein] (PMID 17922515)
- [Air Pollutants results in increased abundance of [Carbon co-treated with the compound]] which results in increased secretion of IL6 protein (PMID 31268311)
- [Air Pollutants results in increased abundance of the compound analog] which results in increased expression of IL6 mRNA (PMID 38156290)
- [Air Pollutants results in increased abundance of [the compound co-treated with Carbon co-treated with Sulfur Dioxide co-treated with Nitrogen Oxides co-treated with Carbon Monoxide]] which results in increased secretion of IL6 protein (PMID 31268311)
- [Air Pollutants results in increased abundance of [the compound co-treated with Carbon co-treated with Sulfur Dioxide co-treated with Nitrogen Oxides]] which results in increased secretion of IL6 protein (PMID 31268311)
- [Air Pollutants results in increased abundance of the compound] which affects the secretion of IL6 protein (PMID 29843032)
- [Air Pollutants results in increased abundance of the compound] which results in increased expression of IL6 mRNA (PMID 26382838, 28649040, 29843032)
- [Air Pollutants results in increased abundance of the compound] which results in increased expression of IL6 protein (PMID 33007542, 35795853)
- [Air Pollutants results in increased abundance of the compound] which results in increased secretion of IL6 protein (PMID 26382838, 30278417, 32487172)
- alpha-naphthoflavone inhibits the reaction [the compound results in increased expression of IL6 mRNA] (PMID 21162728)
- Atorvastatin inhibits the reaction [the compound results in increased expression of IL6 mRNA] (PMID 19482827)
- Atorvastatin inhibits the reaction [the compound results in increased expression of IL6 protein] (PMID 19482827)
- chebulic acid inhibits the reaction [the compound results in increased expression of IL6 mRNA] (PMID 28724416)
- Curcumin inhibits the reaction [[Air Pollutants results in increased abundance of the compound] which results in increased secretion of IL6 protein] (PMID 38698414)
- dieckol inhibits the reaction [the compound results in increased expression of IL6 protein] (PMID 33164846)
- Fluticasone inhibits the reaction [the compound results in increased expression of IL6 mRNA] (PMID 31822346)
- Fluticasone inhibits the reaction [the compound results in increased secretion of IL6 protein] (PMID 31822346)
- IL6 promoter SNP affects the susceptibility to [Air Pollutants results in increased abundance of the compound] (PMID 26911440)
- IL6 promoter SNP affects the susceptibility to [[Vehicle Emissions results in increased abundance of Air Pollutants] which results in increased abundance of the compound] (PMID 25133672)
- IL6 protein promotes the reaction [the compound results in increased phosphorylation of RELA protein] (PMID 29329563)
- IL6 protein promotes the reaction [the compound results in increased phosphorylation of STAT3 protein] (PMID 29329563)
- leupeptin inhibits the reaction [the compound results in increased secretion of IL6 protein] (PMID 21818627)
- LIN28B protein affects the reaction [the compound results in increased expression of IL6 mRNA] (PMID 30172002)
- [Lipopolysaccharides co-treated with the compound] results in decreased expression of IL6 protein (PMID 22345648)
- loliolide inhibits the reaction [the compound results in increased expression of IL6 mRNA] (PMID 38203333)
- [MIR149 mRNA affects the susceptibility to [Air Pollutants results in increased abundance of the compound]] which results in decreased expression of IL6 mRNA (PMID 34331613)
- MIR6515 mRNA inhibits the reaction [the compound results in increased expression of IL6 mRNA] (PMID 35798096)
- MIR6515 mRNA inhibits the reaction [the compound results in increased expression of IL6 protein] (PMID 35798096)
- MIRLET7D protein inhibits the reaction [the compound results in increased expression of IL6 mRNA] (PMID 30172002)
- MIRLET7G protein inhibits the reaction [the compound results in increased expression of IL6 mRNA] (PMID 30172002)
- MK 2206 inhibits the reaction [the compound results in increased expression of IL6 mRNA] (PMID 32687961)
- necrostatin-1 inhibits the reaction [the compound results in increased expression of IL6 mRNA] (PMID 35247514)
- necrostatin-1 inhibits the reaction [the compound results in increased secretion of IL6 protein] (PMID 35247514)
- [the compound co-treated with Amb a I protein, Ambrosia artemisiifolia] results in increased expression of IL6 mRNA (PMID 9036991)
- [the compound co-treated with Hydrocarbons] results in decreased expression of IL6 mRNA (PMID 34653646)
- the compound promotes the reaction [Poly I-C results in increased expression of IL6] (PMID 24709138)
- the compound promotes the reaction [Tobacco Smoke Pollution results in increased expression of and results in increased secretion of IL6 protein] (PMID 32387680)
- the compound results in increased expression of and results in increased secretion of IL6 protein (PMID 27295300, 30048734, 30081072)
- Polydeoxyribonucleotides inhibits the reaction [the compound results in increased secretion of IL6 protein] (PMID 32985769)
- Polymyxin B inhibits the reaction [the compound results in increased secretion of IL6 protein] (PMID 20549640)
- [Polystyrenes results in increased abundance of the compound] which results in increased expression of IL6 mRNA (PMID 31756791)
- RELA promotes the reaction [the compound results in increased expression of IL6 mRNA] (PMID 28867211)
- RELA protein affects the reaction [the compound results in increased expression of IL6 mRNA] (PMID 29787794)
- RELA protein affects the reaction [the compound results in increased secretion of IL6 protein] (PMID 29787794)
- Resveratrol inhibits the reaction [the compound results in increased secretion of IL6 protein] (PMID 29781141)
- Rotenone inhibits the reaction [the compound results in increased expression of IL6 mRNA] (PMID 28724416)
- salvianolic acid B inhibits the reaction [[Air Pollutants results in increased abundance of the compound] which results in increased expression of IL6 protein] (PMID 35795853)
- SB 203580 inhibits the reaction [the compound results in increased expression of IL6 mRNA] (PMID 29979839)
- SB 203580 inhibits the reaction [the compound results in increased secretion of IL6 protein] (PMID 27295300)
- SIRT3 protein inhibits the reaction [the compound results in increased expression of IL6 protein] (PMID 27125970)
- spautin-1 inhibits the reaction [the compound results in increased expression of IL6 mRNA] (PMID 28867211)
- spautin-1 inhibits the reaction [the compound results in increased expression of IL6 protein] (PMID 28867211)
- ST2825 inhibits the reaction [[Air Pollutants results in increased abundance of the compound] which results in increased expression of IL6 protein] (PMID 35795853)
- sulforaphane inhibits the reaction [[Tobacco Smoke Pollution co-treated with the compound] results in increased expression of and results in increased secretion of IL6 protein] (PMID 32387680)
- sulforaphane inhibits the reaction [[Tobacco Smoke Pollution co-treated with the compound] results in increased expression of IL6 mRNA] (PMID 32387680)
- sulforaphane metabolite inhibits the reaction [[Tobacco Smoke Pollution co-treated with the compound] results in increased expression of and results in increased secretion of IL6 protein] (PMID 32387680)
- sulforaphane metabolite inhibits the reaction [[Tobacco Smoke Pollution co-treated with the compound] results in increased expression of IL6 mRNA] (PMID 32387680)
- [TAB2 mRNA affects the susceptibility to [Air Pollutants results in increased abundance of the compound]] which results in increased expression of IL6 mRNA (PMID 34331613)
- tanshinone inhibits the reaction [the compound results in increased expression of IL6 protein] (PMID 35304817)
- Thiourea inhibits the reaction [the compound results in increased expression of IL6 mRNA] (PMID 26160521)
- TLR2 protein affects the reaction [the compound results in increased secretion of IL6 protein] (PMID 20549640)
- TLR3 protein affects the reaction [the compound results in increased expression of IL6 mRNA] (PMID 35247710)
- TNF protein inhibits the reaction [Fluticasone inhibits the reaction [the compound results in increased secretion of IL6 protein]] (PMID 31822346)
- [Tobacco Smoke Pollution co-treated with the compound] results in increased expression of and results in increased secretion of IL6 protein (PMID 32387680)
- [Tobacco Smoke Pollution co-treated with the compound] results in increased expression of IL6 mRNA (PMID 32387680)
- [Vehicle Emissions results in increased abundance of the compound] which results in increased expression of IL6 mRNA (PMID 26039251, 28013216, 36877189)
- [Air Pollutants results in increased abundance of the compound] which results in decreased methylation of IL6ST gene (PMID 36442402)
- [Air Pollutants results in increased abundance of the compound] which results in increased expression of IL6ST mRNA (PMID 36442402)
- Acetylcysteine inhibits the reaction [the compound results in decreased expression of IL7R mRNA alternative form] (PMID 35303175)
- IL7R mRNA alternative form inhibits the reaction [the compound results in increased cleavage of PARP1 protein] (PMID 35303175)
- TOLLIP affects the reaction [[[Vehicle Emissions results in increased abundance of the compound] which co-treated with Poly I-C] results in increased secretion of IL8 protein] (PMID 39009092)
- TOLLIP affects the reaction [[Vehicle Emissions results in increased abundance of the compound] which results in increased secretion of IL8 protein] (PMID 39009092)
- IL9 protein affects the reaction [the compound results in increased expression of SNAI1 protein] (PMID 39259283)
- IL9 protein affects the reaction [the compound results in increased expression of TWIST1 protein] (PMID 39259283)
- IL9 protein affects the reaction [the compound results in increased expression of VIM protein] (PMID 39259283)
- IL9 protein affects the reaction [the compound results in increased phosphorylation of STAT3 protein] (PMID 39259283)
- [Air Pollutants results in increased abundance of the compound] which results in decreased expression of ILF2 mRNA (PMID 37586242)
- [Vehicle Emissions results in increased abundance of the compound] which results in decreased expression of ILF3 mRNA (PMID 36877189)
- [Air Pollutants results in increased abundance of the compound] which results in decreased expression of ILKAP mRNA (PMID 37586242)
- [Air Pollutants results in increased abundance of the compound] which results in increased expression of ILRUN mRNA (PMID 37586242)
- [Air Pollutants results in increased abundance of the compound] which results in decreased expression of IMMP1L mRNA (PMID 37586242)
- [Vehicle Emissions results in increased abundance of the compound] which results in increased expression of IMMT mRNA (PMID 36877189)
- [Air Pollutants results in increased abundance of the compound] which results in decreased expression of IMPA1 mRNA (PMID 37586242)
- [Air Pollutants results in increased abundance of the compound] which results in decreased expression of IMPA2 mRNA (PMID 38156290)
- [[Gasoline co-treated with 1-Butanol] results in increased abundance of [the compound co-treated with Polycyclic Aromatic Hydrocarbons]] which results in increased expression of IMPA2 mRNA (PMID 29432896)
- [[Gasoline co-treated with Ethanol] results in increased abundance of [the compound co-treated with Polycyclic Aromatic Hydrocarbons]] which results in increased expression of IMPA2 mRNA (PMID 29432896)
- [Air Pollutants results in increased abundance of the compound] which results in decreased expression of IMPACT mRNA (PMID 37586242)
- [Air Pollutants results in increased abundance of the compound] which results in decreased expression of IMPDH2 mRNA (PMID 37586242)
- [Air Pollutants results in increased abundance of the compound] which affects the methylation of INAFM1 gene (PMID 38723642)
- [Air Pollutants results in increased abundance of the compound] which results in decreased expression of INAFM1 mRNA (PMID 37586242)
- [Air Pollutants results in increased abundance of the compound] which results in decreased expression of INCENP mRNA (PMID 38156290)
- [Air Pollutants results in increased abundance of the compound analog] which results in decreased expression of INF2 mRNA (PMID 38156290)
- [Air Pollutants results in increased abundance of the compound] which results in decreased expression of INF2 mRNA (PMID 38156290)
- [Air Pollutants results in increased abundance of the compound] which results in increased expression of INF2 mRNA (PMID 37586242)
- [Vehicle Emissions results in increased abundance of the compound] which results in decreased expression of INF2 mRNA (PMID 36877189)
- [Gasoline results in increased abundance of [the compound co-treated with Polycyclic Aromatic Hydrocarbons]] which results in increased expression of ING2 mRNA (PMID 29432896)
- [Air Pollutants results in increased abundance of the compound] which results in decreased expression of ING3 mRNA (PMID 37586242)
- [Gasoline results in increased abundance of [the compound co-treated with Polycyclic Aromatic Hydrocarbons]] which results in increased expression of ING3 mRNA (PMID 29432896)
- [Air Pollutants results in increased abundance of the compound] which results in decreased expression of ING4 mRNA (PMID 37586242)
- [Air Pollutants results in increased abundance of the compound analog] which results in decreased expression of INHA mRNA (PMID 38156290)
- [Air Pollutants results in increased abundance of the compound] which results in decreased expression of INHA mRNA (PMID 38156290)
- [Air Pollutants results in increased abundance of the compound analog] which results in increased expression of INHBA mRNA (PMID 38156290)
- [Air Pollutants results in increased abundance of the compound] which results in decreased expression of INHBA mRNA (PMID 37586242)
- [Air Pollutants results in increased abundance of the compound] which results in increased expression of INHBA mRNA (PMID 26382838, 38156290)
- oxidized-L-alpha-1-palmitoyl-2-arachidonoyl-sn-glycero-3-phosphorylcholine promotes the reaction [the compound affects the expression of INHBA mRNA] (PMID 17655762)
- the compound promotes the reaction [oxidized-L-alpha-1-palmitoyl-2-arachidonoyl-sn-glycero-3-phosphorylcholine affects the expression of INHBA mRNA] (PMID 17655762)
- [[Gasoline co-treated with Ethanol] results in increased abundance of [the compound co-treated with Polycyclic Aromatic Hydrocarbons]] which results in decreased expression of INIP mRNA (PMID 29432896)
- [[Gasoline co-treated with isobutyl alcohol] results in increased abundance of [the compound co-treated with Polycyclic Aromatic Hydrocarbons]] which results in decreased expression of INO80C mRNA (PMID 29432896)
- [Air Pollutants results in increased abundance of the compound] which results in increased expression of INO80E mRNA (PMID 37586242)
- [[Gasoline co-treated with Ethanol] results in increased abundance of [the compound co-treated with Polycyclic Aromatic Hydrocarbons]] which results in increased expression of INO80E mRNA (PMID 29432896)
- [Air Pollutants results in increased abundance of the compound] which results in decreased expression of INPP1 mRNA (PMID 37586242)
- [Air Pollutants results in increased abundance of the compound] which results in increased expression of INPP1 mRNA (PMID 38156290)
- [[Gasoline co-treated with 1-Butanol] results in increased abundance of [the compound co-treated with Polycyclic Aromatic Hydrocarbons]] which results in decreased expression of INSIG1 mRNA (PMID 29432896)
- [[Gasoline co-treated with Ethanol] results in increased abundance of [the compound co-treated with Polycyclic Aromatic Hydrocarbons]] which results in decreased expression of INSIG1 mRNA (PMID 29432896)
- [[Gasoline co-treated with isobutyl alcohol] results in increased abundance of [the compound co-treated with Polycyclic Aromatic Hydrocarbons]] which results in decreased expression of INSIG1 mRNA (PMID 29432896)
- [Gasoline results in increased abundance of [the compound co-treated with Polycyclic Aromatic Hydrocarbons]] which results in decreased expression of INSIG1 mRNA (PMID 29432896)
- [Air Pollutants results in increased abundance of the compound] which results in increased expression of INSRR mRNA (PMID 37586242)
- [Air Pollutants results in increased abundance of the compound] which results in decreased expression of INSYN2B mRNA (PMID 37586242)
- [Air Pollutants results in increased abundance of the compound] which results in increased expression of INTS1 mRNA (PMID 37586242)
- [Air Pollutants results in increased abundance of the compound] which results in increased expression of INTS12 mRNA (PMID 38156290)
- [Air Pollutants results in increased abundance of the compound] which results in decreased expression of INTS13 mRNA (PMID 37586242)
- [Air Pollutants results in increased abundance of the compound] which results in increased expression of INTS15 mRNA (PMID 38156290)
- [Air Pollutants results in increased abundance of the compound] which results in decreased expression of INTS2 mRNA (PMID 37586242)
- [Air Pollutants results in increased abundance of the compound] which results in increased expression of INTS6-AS1 mRNA (PMID 38156290)
- [Air Pollutants results in increased abundance of the compound] which results in decreased expression of IP6K3 mRNA (PMID 38156290)
- [Air Pollutants results in increased abundance of the compound] which results in decreased expression of IPO5 mRNA (PMID 37586242)
- [Vehicle Emissions results in increased abundance of the compound] which affects the expression of IPO5 mRNA (PMID 36877189)
- [Air Pollutants results in increased abundance of the compound analog] which results in increased expression of IQCB1 mRNA (PMID 38156290)
- [Air Pollutants results in increased abundance of the compound] which results in increased expression of IQCB1 mRNA (PMID 38156290)
- [Vehicle Emissions results in increased abundance of the compound] which affects the expression of IQCE mRNA (PMID 36877189)
- [Air Pollutants results in increased abundance of the compound] which results in increased expression of IQCF6 mRNA (PMID 37586242)
- [Air Pollutants results in increased abundance of the compound analog] which results in decreased expression of IQGAP2 mRNA (PMID 38156290)
- [Air Pollutants results in increased abundance of the compound] which results in decreased expression of IQGAP2 mRNA (PMID 38156290)
- [Air Pollutants results in increased abundance of the compound] which results in decreased expression of IRAK1BP1 mRNA (PMID 37586242)
- [Air Pollutants results in increased abundance of the compound analog] which results in increased expression of IRAK2 mRNA (PMID 38156290)
- [Air Pollutants results in increased abundance of the compound] which results in increased expression of IRAK2 mRNA (PMID 38156290)
- 2-methyl-2H-pyrazole-3-carboxylic acid (2-methyl-4-o-tolylazophenyl)amide inhibits the reaction [the compound results in decreased expression of IRAK3 mRNA] (PMID 28655636)
- [[Gasoline co-treated with Ethanol] results in increased abundance of [the compound co-treated with Polycyclic Aromatic Hydrocarbons]] which results in increased expression of IRF1 mRNA (PMID 29432896)
- [[Gasoline co-treated with 1-Butanol] results in increased abundance of [the compound co-treated with Polycyclic Aromatic Hydrocarbons]] which results in increased expression of IRF2BP2 mRNA (PMID 29432896)
- [Air Pollutants results in increased abundance of the compound] which results in decreased expression of IRF2BPL mRNA (PMID 37586242)
- [Air Pollutants results in increased abundance of the compound] which results in increased expression of IRF3 mRNA (PMID 37586242)
- [Air Pollutants results in increased abundance of the compound] which results in increased phosphorylation of IRF3 protein (PMID 31669364)
- [[Gasoline co-treated with 1-Butanol] results in increased abundance of [the compound co-treated with Polycyclic Aromatic Hydrocarbons]] which results in increased expression of IRF3 mRNA (PMID 29432896)
- [[Gasoline co-treated with Ethanol] results in increased abundance of [the compound co-treated with Polycyclic Aromatic Hydrocarbons]] which results in increased expression of IRF3 mRNA (PMID 29432896)
- [Air Pollutants results in increased abundance of the compound] which results in increased expression of IRF5 mRNA (PMID 38156290)
- [Air Pollutants results in increased abundance of the compound] which results in increased expression of IRF6 mRNA (PMID 37586242)
- [[Gasoline co-treated with 1-Butanol] results in increased abundance of [the compound co-treated with Polycyclic Aromatic Hydrocarbons]] which results in increased expression of IRF6 mRNA (PMID 29432896)
- [Gasoline results in increased abundance of [the compound co-treated with Polycyclic Aromatic Hydrocarbons]] which results in increased expression of IRF6 mRNA (PMID 29432896)
- [Vehicle Emissions results in increased abundance of the compound] which results in decreased expression of IRF7 mRNA (PMID 36877189)
- [Air Pollutants results in increased abundance of the compound] which results in decreased expression of IRF9 mRNA (PMID 38156290)
- [Air Pollutants results in increased abundance of the compound analog] which results in decreased expression of IRS1 mRNA (PMID 38156290)
- [Air Pollutants results in increased abundance of the compound] which results in decreased expression of IRS1 mRNA (PMID 37586242, 38156290)
- [Air Pollutants results in increased abundance of the compound] which results in decreased expression of IRS2 mRNA (PMID 37586242)
- [Air Pollutants results in increased abundance of the compound analog] which results in decreased expression of IRX2 mRNA (PMID 38156290)
- [Air Pollutants results in increased abundance of the compound] which results in decreased expression of IRX2 mRNA (PMID 38156290)
- [Air Pollutants results in increased abundance of the compound analog] which results in decreased expression of IRX3 mRNA (PMID 38156290)
- [Air Pollutants results in increased abundance of the compound] which results in decreased expression of IRX3 mRNA (PMID 38156290)
- [[Gasoline co-treated with 1-Butanol] results in increased abundance of [the compound co-treated with Polycyclic Aromatic Hydrocarbons]] which results in decreased expression of IRX3 mRNA (PMID 29432896)
- [Air Pollutants results in increased abundance of the compound] which results in increased expression of IRX4 mRNA (PMID 37586242)
- [Air Pollutants results in increased abundance of the compound] which results in increased expression of IRX5 mRNA (PMID 37586242)
- [Air Pollutants results in increased abundance of the compound] which results in decreased expression of ISCA1 mRNA (PMID 37586242)
- [Air Pollutants results in increased abundance of the compound] which results in decreased expression of ISCA2 mRNA (PMID 37586242)
- [Air Pollutants results in increased abundance of the compound] which results in decreased expression of ISCU mRNA (PMID 37586242)
- [Air Pollutants results in increased abundance of the compound analog] which results in decreased expression of ISG15 mRNA (PMID 38156290)
- [Air Pollutants results in increased abundance of the compound] which results in decreased expression of ISG15 mRNA (PMID 38156290)
- [Air Pollutants results in increased abundance of the compound analog] which results in increased expression of ISL2 mRNA (PMID 38156290)
- [Air Pollutants results in increased abundance of the compound] which affects the methylation of and affects the expression of ISLR mRNA (PMID 33212358)
- [Air Pollutants results in increased abundance of the compound] which results in decreased expression of ISOC1 mRNA (PMID 37586242)
- [Air Pollutants results in increased abundance of the compound analog] which results in decreased expression of ISYNA1 mRNA (PMID 38156290)
- [Air Pollutants results in increased abundance of the compound] which results in decreased expression of ISYNA1 mRNA (PMID 38156290)
- [Air Pollutants results in increased abundance of the compound] which results in increased expression of ISYNA1 mRNA (PMID 37586242)
- [Air Pollutants results in increased abundance of the compound] which results in decreased expression of ITFG1 mRNA (PMID 37586242)
- [[Gasoline co-treated with Ethanol] results in increased abundance of [the compound co-treated with Polycyclic Aromatic Hydrocarbons]] which results in decreased expression of ITFG2 mRNA (PMID 29432896)
- [Air Pollutants results in increased abundance of the compound analog] which results in decreased expression of ITGA1 mRNA (PMID 38156290)
- [Air Pollutants results in increased abundance of the compound] which results in decreased expression of ITGA1 mRNA (PMID 38156290)
- 2-methyl-2H-pyrazole-3-carboxylic acid (2-methyl-4-o-tolylazophenyl)amide inhibits the reaction [the compound results in increased expression of ITGA2 mRNA] (PMID 28655636)
- [Air Pollutants results in increased abundance of the compound] which results in increased expression of ITGA2 mRNA (PMID 38156290)
- [Air Pollutants results in increased abundance of the compound] which results in decreased expression of ITGA2B mRNA (PMID 38200189)
- [Gasoline results in increased abundance of [the compound co-treated with Polycyclic Aromatic Hydrocarbons]] which results in increased expression of ITGA3 mRNA (PMID 29432896)
- [Air Pollutants results in increased abundance of the compound] which results in decreased expression of ITGA6 mRNA (PMID 38156290)
- [Vehicle Emissions results in increased abundance of the compound] which results in increased expression of ITGA6 mRNA (PMID 36877189)
- [Air Pollutants results in increased abundance of the compound] which results in increased expression of ITGA9 mRNA (PMID 37586242)
- [Air Pollutants results in increased abundance of the compound] which results in decreased expression of ITGAE mRNA (PMID 37586242)
- [[Gasoline co-treated with 1-Butanol] results in increased abundance of [the compound co-treated with Polycyclic Aromatic Hydrocarbons]] which results in decreased expression of ITGAE mRNA (PMID 29432896)
- [Air Pollutants results in increased abundance of the compound] which results in increased expression of ITGAL mRNA (PMID 37586242)
- [Air Pollutants results in increased abundance of the compound] which results in decreased expression of ITGAV mRNA (PMID 37586242)
- [Vehicle Emissions results in increased abundance of the compound] which results in decreased expression of ITGB2 mRNA (PMID 38156290)
- [Air Pollutants results in increased abundance of the compound] which results in decreased expression of ITGB3BP mRNA (PMID 37586242)
- oxidized-L-alpha-1-palmitoyl-2-arachidonoyl-sn-glycero-3-phosphorylcholine promotes the reaction [the compound affects the expression of ITGB3BP mRNA] (PMID 17655762)
- the compound promotes the reaction [oxidized-L-alpha-1-palmitoyl-2-arachidonoyl-sn-glycero-3-phosphorylcholine affects the expression of ITGB3BP mRNA] (PMID 17655762)
- [Air Pollutants results in increased abundance of the compound analog] which results in decreased expression of ITGB4 mRNA (PMID 38156290)
- [Air Pollutants results in increased abundance of the compound] which results in decreased expression of ITGB4 mRNA (PMID 38156290)

Compound: Particulate Matter (MeSH D052638)
